Sucrose Degradation (MetaCyc pathway class)

ModelSEED biochemistry holds 41 reactions in this class.

Broader classes: Sugar Degradation; Carbohydrate Degradation; Degradation/Utilization/Assimilation

Narrower classes: Acetaldehyde Biosynthesis

Pathways whose reactions all fall in this class (17):
- acetaldehyde biosynthesis I (1 reactions)
- acetaldehyde biosynthesis II (1 reactions)
- D-sorbitol biosynthesis I (3 reactions)
- glycolysis I (from glucose 6-phosphate) (15 reactions)
- glycolysis II (from fructose 6-phosphate) (12 reactions)
- glycolysis III (from glucose) (14 reactions)
- homolactic fermentation (15 reactions)
- pyruvate fermentation to ethanol II (2 reactions)
- pyruvate fermentation to lactate (1 reactions)
- sucrose degradation I (sucrose phosphotransferase) (4 reactions)
- sucrose degradation II (sucrose synthase) (10 reactions)
- sucrose degradation III (sucrose invertase) (8 reactions)
- sucrose degradation IV (sucrose phosphorylase) (7 reactions)
- sucrose degradation V (sucrose α-glucosidase) (6 reactions)
- sucrose degradation VII (sucrose 3-dehydrogenase) (6 reactions)
- superpathway of anaerobic sucrose degradation (25 reactions)
- UDP-α-D-glucose biosynthesis I (4 reactions)